Data on one enzyme class from the literature (BRENDA) (part 1 of 2)
Reaction: arsenite + acceptor = arsenate + reduced acceptor
Substrates and products in Homo sapiens: arsenate + ? -> arsenite + ? [Radabaugh 2000]; arsenate + reduced acceptor -> arsenite + acceptor (in the presence of glutathione, human glutaredoxin, and human glutathione reductase, Cdc25B is found to catalyze the reduction of As(V) to As(III)) [Bhattacharjee 2010]
Activators (+) in Homo sapiens: heat stable cofactor is required [Radabaugh 2000]; thiol (required for activity, thiol requirement can be satisfied by dithiothreitol, stimulation by glutathione, thioredoxin or reduced lipoc acid is negligible compared to that of dithiothreitol) [Radabaugh 2000]
KM in Homo sapiens: 0.9 mM for arsenate (pH 8.5, 30°C, 5 mM glutathione) [Bhattacharjee 2010]; 1.7 mM for arsenate (pH 8.5, 30°C, 2 mM glutathione) [Bhattacharjee 2010]; 2.5 mM for arsenate (pH 8.5, 30°C, 5 mM glutathione) [Bhattacharjee 2010]; 5 mM for arsenate (pH 8.5, 30°C, 2 mM glutathione) [Bhattacharjee 2010]
kcat in Homo sapiens: 0.012 s-1 for arsenate (pH 8.5, 30°C, 2 mM glutathione) [Bhattacharjee 2010]; 0.017 s-1 for arsenate (pH 8.5, 30°C, 2 mM glutathione) [Bhattacharjee 2010]; 0.025 s-1 for arsenate (pH 8.5, 30°C, 5 mM glutathione) [Bhattacharjee 2010]; 0.03 s-1 for arsenate (pH 8.5, 30°C, 5 mM glutathione) [Bhattacharjee 2010]
kcat/KM in Homo sapiens: 0.0034 mM-1 s-1 for arsenate (pH 8.5, 30°C, 2 mM glutathione) [Bhattacharjee 2010]; 0.007 mM-1 s-1 for arsenate (pH 8.5, 30°C, 2 mM glutathione) [Bhattacharjee 2010]; 0.012 mM-1 s-1 for arsenate (pH 8.5, 30°C, 5 mM glutathione) [Bhattacharjee 2010]; 0.027 mM-1 s-1 for arsenate (pH 8.5, 30°C, 5 mM glutathione) [Bhattacharjee 2010]
Specific activity in Homo sapiens: 0.0007 µmol/min/mg [Radabaugh 2000]
Expression in Homo sapiens: catalytic domain of Cdc25C is expressed in bacteria. Cdc25B shows arsenate reductase activity. Enzyme reduces inorganic arsenate but not methylated pentavalent arsenicals [Bhattacharjee 2010]
Source tissue in Homo sapiens: liver [Radabaugh 2000]
Variants in Homo sapiens: C120A (inactive mutant) [Bhattacharjee 2010]; catalytic domain of Cdc25B is expressed in bacteria. Cdc25B shows arsenate reductase activity. Enzyme reduces inorganic arsenate but not methylated pentavalent arsenicals. Alteration of either the cysteine and arginine residues of the Cys-X5-Arg motif leads to the loss of both reductase and phosphatase activities [Bhattacharjee 2010]; R126A (inactive mutant) [Bhattacharjee 2010]
Molecular weight in Homo sapiens: 71800 Da (gel filtration) [Radabaugh 2000]
pH optimum in Homo sapiens: 8.5 [Bhattacharjee 2010]
Temperature optimum in Homo sapiens: 30 °C (assay at and optimal temperature) [Bhattacharjee 2010]
Cloning in Homo sapiens: catalytic domain is expressed in Escherichia coli as a His-tagged fusion protein [Bhattacharjee 2010]
Purification in Homo sapiens: partial [Radabaugh 2000]; using Ni-NTA chromatography [Bhattacharjee 2010]
Substrates and products in Oryza sativa: arsenate + reduced glutaredoxin -> arsenite + acceptor (yeast glutaredoxin ScGrx1p or Escherichia coli Grx2) [Duan 2007]
Activators (+) in Oryza sativa: arsenate [Duan 2007]; arsenate (dramatically increases expression of ACR2.1) [Duan 2007]; ACR2.1 exhibits higher reductase activity than ACR2.2 [Duan 2007]; ACR2.1 exhibits higher reductase activity than ACR2.2. Expression of ACR2.1 under conditions of phosphate starvation is faster than in the presence of phosphate [Duan 2007]
KM in Oryza sativa: 0.1 mM for reduced glutaredoxin [Duan 2007]; 0.2 mM for reduced glutaredoxin [Duan 2007]; 9.2 mM for arsenate [Duan 2007]; 9.9 mM for arsenate (mutant C71S) [Duan 2007]; 12.2 mM for arsenate [Duan 2007]; 24.4 mM for arsenate (mutant C71S) [Duan 2007]
kcat in Oryza sativa: 0.03 s-1 for arsenate (mutant C70S) [Duan 2007]; 0.05 s-1 for arsenate (mutant C71S) [Duan 2007]; 0.14 s-1 for arsenate [Duan 2007]; 0.19 s-1 for reduced glutaredoxin [Duan 2007]; 0.26 s-1 for reduced glutaredoxin [Duan 2007]; 0.33 s-1 for arsenate [Duan 2007]
Source tissue in Oryza sativa: root (ACR2.2 is observed only in roots following arsenate exposure) [Duan 2007]; root (weak expression of ACR2.1 before addition of arsenate) [Duan 2007]; shoot [Duan 2007]
Variants in Oryza sativa: C71S (mutagenesis of cysteine residues in the putative active site HC(X) 5 R motif leads to nearly complete loss of both phosphatase and arsenate reductase activities) [Duan 2007]
Molecular weight in Oryza sativa: 14330 Da (sequence analysis) [Duan 2007]; 14960 Da (sequence analysis) [Duan 2007]
Cloning in Oryza sativa: expressed in an Escherichia coli strain in which the arsC gene is deleted and in a yeast (Saccharomyces cerevisiae) strain with a disrupted ACR2 gene [Duan 2007]
Purification in Oryza sativa: by nickel-nitrilotriacetic acid chromatography [Duan 2007]
Reaction and mechanism in Alcaligenes faecalis: arsenite + acceptor + H2O = arsenate + reduced acceptor (active site structure) [Conrads 2002]
Natural substrates and products in Alcaligenes faecalis: arsenite + acceptor -> arsenate + reduced acceptor (detoxification of arsenite to the less toxic arsenate prior to methylation) [Ellis 2001]; arsenite + acceptor -> arsenate + reduced acceptor (detoxification of arsenite to the less toxic arsenate) [Hoke 2004]; arsenite + azurin + H2O -> arsenate + reduced azurin [Conrads 2002]; arsenite + cytochrome c + H2O -> arsenate + reduced cytochrome c [Conrads 2002]
Substrates and products in Alcaligenes faecalis: arsenite + acceptor -> arsenate + reduced acceptor [Ellis 2001, Hoke 2004]
Cofactors in Alcaligenes faecalis: Pterin molybdenum cofactor (enzyme is a MoFe protein, Mo atom bound to 2 pterin cofactors and a [3Fe4S] cluster, binding site on the large subunit) [Ellis 2001]; Pterin molybdenum cofactor (dimeric enzyme contains a reduced molybdenum bis(molybdopterin) center in the larger subunit) [Hoke 2004]; pterin (inequivalent P- and Q-pterins coordinated to the molybdenum ion, structure analysis) [Conrads 2002]
Metals and ions in Alcaligenes faecalis: Iron (enzyme is a MoFe protein, Mo atom bound to 2 pterin cofactors and a [3Fe4S] cluster, binding site on the large subunit, the small subunit contains a binding site for a Rieske-type [2Fe2S] cluster) [Ellis 2001]; Molybdenum (enzyme is a MoFe protein, Mo atom bound to 2 pterin cofactors and a [3Fe4S] cluster, binding site on the large subunit, the Mo atom is not covalently bound to the polypeptide) [Ellis 2001]; Iron (dimeric enzyme contains a reduced molybdenum bis(molybdopterin) center in the larger subunit and a [3Fe4S] Rieske cluster in the smaller subunit) [Hoke 2004]; Molybdenum (dimeric enzyme contains a reduced molybdenum bis(molybdopterin) center in the larger subunit and a [3Fe4S] Rieske cluster in the smaller subunit, the molybdenoenzyme does not exhibit a Mo(V) EPR signal during oxidative-reductive titation, reversible reduction of the Mo(VI) center to Mo(IV), reduction potential and pH dependence determination) [Hoke 2004]; Molybdenum (molybdenum enzyme containing inequivalent P- and Q-pterins coordinated to the metal ion, structure analysis) [Conrads 2002]
Activators (+) in Alcaligenes faecalis: induction by arsenite [Ellis 2001]
KM in Alcaligenes faecalis: electrochemical enzyme properties determination by noncatalytic and catalytic voltrammetry, temperature and pH-dependeny [Hoke 2004]
Subunits in Alcaligenes faecalis: dimer (large subunit of 825 amino acid residues and a small subunit of 134 amino acid residues) [Ellis 2001]; dimer (alphabeta) [Hoke 2004]; crystal structure and active site structure analysis [Conrads 2002]
Crystal structure in Alcaligenes faecalis: X-ray diffraction structure determination and analysis of 2 different crystal forms at 1.64-2.03 A using multiple isomorphous replacement with anomalous scattering and multiple-wavelength anomalous dispersion methods [Ellis 2001]
Reaction and mechanism in Escherichia coli: arsenite + acceptor + H2O = arsenate + reduced acceptor (the catalytic Cys12 of the wild-type enzyme, located at the active site and surrounded by the Arg triad with Arg60, Arg94, and Arg107, forms a unique monohydroxyl Cys12-thiol-arsenite adduct with a positive charge on the arsenic, which is an unstable intermediate) [DeMel 2004]; arsenite + acceptor + H2O = arsenate + reduced acceptor (reaction mechanism, the catalytic Cys12, located at the active site, forms a covalent adduct with arsenate, the complex shows tetrahedral geometry, arsenite binds to Cys12 in a thiarsahydroxy adduct) [Martin 2001]
Natural substrates and products in Escherichia coli: arsenate + reduced acceptor -> arsenite + acceptor (detoxification enzyme, arsenite is excreted or sequestered) [DeMel 2004]; arsenate + reduced acceptor -> arsenite + acceptor (detoxification enzyme, arsenite is extruded) [Martin 2001]; the arsRDABC plasmid operon codes for an ATP-dependent anion pump and is responsible for resistance against arsenate, arsenite, antimonite, and tellurite [Martin 2001]; arsenite + acceptor -> arsenate + reduced acceptor [Kumari 2016, Chaturvedi 2014]
Substrates and products in Escherichia coli: arsenate + reduced acceptor -> arsenite + acceptor (the chemical nature of As(III) product is determined by Arg60) [DeMel 2004]; arsenate + reduced acceptor -> arsenite + acceptor [Martin 2001]
Metals and ions in Escherichia coli: sulfate (binds at the active site as arsenate analogue) [Martin 2001]; sulfite (binds at the active site as arsenite analogue) [Martin 2001]
Activators (+) in Escherichia coli: glutaredoxin [Kumari 2016]; GSH [Kumari 2016]
Localisation in Escherichia coli: cytoplasm [Kumari 2016]
Variants in Escherichia coli: R60A (site-directed muatgenesis, crystal structure determination and analysis with bound arsenite, formation of a covalent and more stableCys12-thiol-dihydroxyarsenite intermediate compared to the wild-type enzyme, resulting in slow release of product and loss of activity) [DeMel 2004]; R60K (site-directed muatgenesis, crystal structure determination and analysis with bound arsenite, formation of a covalent and more stableCys12-thiol-dihydroxyarsenite intermediate compared to the wild-type enzyme, resulting in slow release of product and loss of activity) [DeMel 2004]
Subunits in Escherichia coli: x * 14800, calculated from amino acid sequence [Kumari 2016]
Crystal structure in Escherichia coli: wild-type and mutant R60K and R60A enzymes in complex with product arsenite, X-ray diffraction structure determination and analysis at 1.3-1.8 A resolution [DeMel 2004]; free enzyme or enzyme complexed with arsenate and arsenite, X-ray diffraction structure determination and analysis at 1.65 A and 1.26 A, respecively [Martin 2001]; in complex with arsenitate and arsenite and enzyme alone. Native structure shows sulfate and sulfite ions binding in the active site as analogs of arsenate and arsenite. Arsenate forms a covlaent adduct with C12 in the active site, showing tetrahedral geometry. The corresponding adduct with arsenite binds as thiarsahydroxy adduct. High number of 385 water molecules bound to crystal structure [Martin 2001]
Reaction and mechanism in Bacillus subtilis: arsenite + acceptor + H2O = arsenate + reduced acceptor (catalytic mechanism involves the essential residues C10, C82, C89, R16, and D105, triple cysteine redox relay reduction mechanism, active site structure) [Bennett 2001]
Natural substrates and products in Bacillus subtilis: arsenate + reduced acceptor -> arsenite + acceptor (detoxification enzyme) [Guan 2001]; arsenate + reduced acceptor -> arsenite + acceptor (enzyme participates to achieve arsenate resistance to cells by reducing toxic arsenate to arsenite, arsenate is toxic due to its ability to mimic the phosphate group) [Bennett 2001]; arsenite + acceptor -> arsenate + reduced acceptor [Wu 2014]
Substrates and products in Bacillus subtilis: arsenate + reduced acceptor -> arsenite + acceptor [Guan 2001, Bennett 2001]; the enzyme also catalyzes the tyrosine phosphatase reaction in vitro dephosphorylizing e.g. 4-nitrophenyl phosphate [Bennett 2001]
Expression in Bacillus subtilis: up-regulated (enzyme expression is upregulated by 3folds upon 0.05 mM arsenate induction) [Wu 2014]
Crystal structure in Bacillus subtilis: purified recombinant wild-type and SeMet-labeled enzyme, 4°C, PEG or PEG methyl ether is utilized as main precipitant, 2 crystal forms, X-ray diffraction structure determination and analysis at 2.2 A, flash-annealing technique [Guan 2001]; purified wild-type and selenomethionine-labeled enzyme, hanging drop vapour diffusion method, enzyme in 0.1 M sodium acetate, pH 4.4-4.6, 0.2 M ammonium sulfate, in presence of 30-35% PEG methyl ether, and 5 mM DTT, crystal structure in reduced form, X-ray diffraction structure determination and analysis at 1.6-2.4 A resolution [Bennett 2001]; solution structure and backbone dynamics of both the reduced and oxidized forms of enzyme. Reduced from undergoes millisecond conformational changes in the functional P-loop and C82-C89. In the oxidized form, C82-C89 shows motional flexibility on both picosecond-to-nanosecond and possibly millisecond scales [Guo 2005]; solution structure of enzyme in complex with thioarsenate represents the transiently formed intermediate during the intermolecualr thiol-disulfide exchange reaction. Substantial conformational changes are coupled to the reaction process [Li 2007]
Cloning in Bacillus subtilis: expression of wild-type and SeMet-labeled enzyme in Escherichia coli [Guan 2001]; expressed in Escherichia coli HepG2 cells [Wu 2014]
Purification in Bacillus subtilis: recombinant soluble wild-type and SeMet-labeled enzyme from Escherichia coli [Guan 2001]
Substrates and products in Pseudomonas sp.: arsenate + reduced acceptor -> arsenite + acceptor [Srivastava 2010]
Metals and ions in Pseudomonas sp.: Ca2+ (increases activity) [Srivastava 2010]; Cd2+ (increases activity) [Srivastava 2010]; Cu2+ (increases activity) [Srivastava 2010]; Fe2+ (increases activity) [Srivastava 2010]
Activators (+) in Pseudomonas sp.: citrate [Srivastava 2010]; galactose [Srivastava 2010]; glucose [Srivastava 2010]; selenate [Srivastava 2010]
Specific activity in Pseudomonas sp.: 6.68 µmol/min/mg (in the presence of 100 micromol arsenate, 30°C, pH 7) [Srivastava 2010]; 12.15 µmol/min/mg (in the presence of 200 micromol arsenate, 30°C, pH 7) [Srivastava 2010]
pH optimum in Pseudomonas sp.: 5.2 (optimal pH) [Srivastava 2010]; 7 (assay at) [Srivastava 2010]
pH range in Pseudomonas sp.: 4-7.5 [Srivastava 2010]
Temperature optimum in Pseudomonas sp.: 30 °C [Srivastava 2010]
Reaction and mechanism in Hydrogenophaga sp. NT14: arsenite + acceptor + H2O = arsenate + reduced acceptor (electron transport chain, overview) [vanden Hoven 2004]
Natural substrates and products in Hydrogenophaga sp. NT14: arsenite + cytochrome c-551 -> arsenate + reduced cytochrome c-551 (the bacterium obtains energy from the reaction, required for chemolithoautotrophic growth) [vanden Hoven 2004]
Substrates and products in Hydrogenophaga sp. NT14: arsenite + cytochrome c-551 -> arsenate + cytochrome c-551 (electron transport chain) [vanden Hoven 2004]
Cofactors in Hydrogenophaga sp. NT14: cytochrome c-551 (purified from Hydrogenophaga sp. strain NT-14, 11 kDa, probably a homodimer) [vanden Hoven 2004]
Metals and ions in Hydrogenophaga sp. NT14: Iron (involved in catalysis, 10.6 mol per mol of alpha3beta3) [vanden Hoven 2004]; Molybdenum (involved in catalysis, 2.1 mol per mol of alpha3beta3) [vanden Hoven 2004]
KM in Hydrogenophaga sp. NT14: 0.035 mM for arsenite (pH 5.5, calculated with an Mr of 309000 Da) [vanden Hoven 2004]
kcat in Hydrogenophaga sp. NT14: 30.4 s-1 for arsenite (pH 5.5, calculated with an Mr of 309000 Da) [vanden Hoven 2004]
Specific activity in Hydrogenophaga sp. NT14: 5.6 µmol/min/mg (purified enzyme) [vanden Hoven 2004]
Subunits in Hydrogenophaga sp. NT14: hexamer (3 * 86000, AroA, + 3 * 16000, AroB, alpha3beta3, SDS-PAGE) [vanden Hoven 2004]
Molecular weight in Hydrogenophaga sp. NT14: 16000 Da (3 * 86000, AroA, + 3 * 16000, AroB, alpha3beta3, SDS-PAGE) [vanden Hoven 2004]; 86000 Da (3 * 86000, AroA, + 3 * 16000, AroB, alpha3beta3, SDS-PAGE) [vanden Hoven 2004]; 306000 Da (gel filtration) [vanden Hoven 2004]
pH optimum in Hydrogenophaga sp. NT14: 5.5 [vanden Hoven 2004]
Purification in Hydrogenophaga sp. NT14: 57.5fold to homogeneity from the periplasm by preparation of spheroplasts, ammonium sulfate fractionation, ultrafiltration, cation exchange chromatography, and gel filtration, purification via anion exchange or hydrophobic interaction chromatography is not successful [vanden Hoven 2004]
Natural substrates and products in Arabidopsis thaliana: arsenate + reduced acceptor -> arsenite + acceptor [Sanchez-Bermejo 2014]; arsenite + acceptor -> arsenate + reduced acceptor [Salt 2017, Chao 2014]
Substrates and products in Arabidopsis thaliana: arsenate + reduced dithiothreitol -> arsenite + dithiothreitol [Sanchez-Bermejo 2014]
Function in Arabidopsis thaliana: physiological function (the enzyme is necessary for the efflux of arsenite from roots required for arsenate detoxification) [Salt 2017]; malfunction (plants lacking the enzyme lose their ability to efflux arsenite from roots, leading to both increased transport of arsenic into the central vascular tissue and on into the shoot. Loss of enzyme-encoded arsenic reduction leads to a significant increase in arsenic accumulation in shoots, causing an increased sensitivity to arsenate toxicity) [Chao 2014]; physiological function (the enzyme functions to reduce arsenate to arsenite in the outer cell layer of the root, facilitating efflux of arsenic as arsenite back into the soil to limit both its accumulation in the root and transport to the shoot. Arsenate reduction by the enzyme in the pericycle may play a role in limiting arsenic loading into the xylem) [Chao 2014]
Expression in Arabidopsis thaliana: up-regulated (enzyme expression is induced by arsenate) [Chao 2014]
Source tissue in Arabidopsis thaliana: epidermis [Salt 2017]; root [Salt 2017, Chao 2014]; shoot [Chao 2014]
Cloning in Arabidopsis thaliana: expressed in Escherichia coli WC3110 cells [Sanchez-Bermejo 2014]; expressed in Escherichia coli W3110 cells [Chao 2014]
Natural substrates and products in Chrysiogenes arsenatis: arsenate + acetate -> arsenite + ? (anaerobic respiration using arsenate as terminal electron acceptor and acetate as the electron donor) [Krafft 1998]
Substrates and products in Chrysiogenes arsenatis: arsenate + acetate -> arsenite + ? (specific for arsenate) [Krafft 1998]
Cofactors in Chrysiogenes arsenatis: Molybdenum (cofactor) [Krafft 1998]
Metals and ions in Chrysiogenes arsenatis: Iron (contains several iron-sulfur centres as prosthetic groups) [Krafft 1998]; Zinc (it is possible that one zinc atom represents an additional cofactor) [Krafft 1998]
KM in Chrysiogenes arsenatis: 0.3 mM for arsenate [Krafft 1998]
kcat in Chrysiogenes arsenatis: 14400 s-1 for arsenate [Krafft 1998]
Specific activity in Chrysiogenes arsenatis: 116.1 µmol/min/mg [Krafft 1998]
Localisation in Chrysiogenes arsenatis: periplasm [Krafft 1998]
Subunits in Chrysiogenes arsenatis: dimer (alpha,beta, 1 * 87000, ArrA, + 1 * 29000, ArrB, SDS-PAGE) [Krafft 1998]
Molecular weight in Chrysiogenes arsenatis: 29000 Da (alpha,beta, 1 * 87000, ArrA, + 1 * 29000, ArrB, SDS-PAGE) [Krafft 1998]; 87000 Da (alpha,beta, 1 * 87000, ArrA, + 1 * 29000, ArrB, SDS-PAGE) [Krafft 1998]; 123000 Da (gel filtration) [Krafft 1998]
Reaction and mechanism in Hydrogenophaga sp. NT-26: arsenite + acceptor + H2O = arsenate + reduced acceptor (electron transport chain, overview) [vanden Hoven 2004]
Natural substrates and products in Hydrogenophaga sp. NT-26: arsenite + cytochrome c-551 -> arsenate + reduced cytochrome c-551 (the bacterium obtains energy from the reaction, required for chemolithoautotrophic growth) [vanden Hoven 2004]
Substrates and products in Hydrogenophaga sp. NT-26: arsenite + cytochrome c-551 -> arsenate + cytochrome c-551 (electron transport chain, overview) [vanden Hoven 2004]
Cofactors in Hydrogenophaga sp. NT-26: cytochrome c-551 (purified from Hydrogenophaga sp. strain NT-14, 11 kDa, probably a homodimer) [vanden Hoven 2004]
Metals and ions in Hydrogenophaga sp. NT-26: Iron (involved in catalysis, enzyme contains a reduced molybdenum bis(molybdopterin) center in the larger subunit and a [3Fe4S] Rieske cluster in the smaller subunit) [vanden Hoven 2004]; Molybdenum (involved in catalysis, enzyme contains a reduced molybdenum bis(molybdopterin) center in the larger subunit and a [3Fe4S] Rieske cluster in the smaller subunit) [vanden Hoven 2004]
KM in Hydrogenophaga sp. NT-26: 0.061 mM for arsenite (pH 5.5) [vanden Hoven 2004]
Subunits in Hydrogenophaga sp. NT-26: tetramer (2 * 98000, AroA, + 2 * 14000, AroB, alpha2beta2, SDS-PAGE) [vanden Hoven 2004]
Molecular weight in Hydrogenophaga sp. NT-26: 14000 Da (2 * 98000, AroA, + 2 * 14000, AroB, alpha2beta2, SDS-PAGE) [vanden Hoven 2004]; 98000 Da (2 * 98000, AroA, + 2 * 14000, AroB, alpha2beta2, SDS-PAGE) [vanden Hoven 2004]; 219000 Da (gel filtration) [vanden Hoven 2004]
Substrates and products in Pteris vittata: arsenate + reduced acceptor -> arsenite + acceptor (in the presence of glutathione and with and without dithiothreitol, respectively. Glutathione and dithiothreitol in combination enhance arsenate reduction in vitro more than glutathione alone) [Nagarajan 2010]
Activators (+) in Pteris vittata: dithiothreitol (glutathione and dithiothreitol in combination enhance arsenate reduction in vitro more than glutathione alone) [Nagarajan 2010]; glutathione (glutathione and dithiothreitol in combination enhance arsenate reduction in vitro more than glutathione alone) [Nagarajan 2010]
Source tissue in Pteris vittata: root [Nagarajan 2010]; shoot [Nagarajan 2010]
Temperature optimum in Pteris vittata: 30 °C (assay at) [Nagarajan 2010]
Function in Pseudomonas putida: metabolism (anaerobic growth of Pseudomonas putida WB on glucose is shown by arsenate reductase ArsC with energy derived only from substrate level phosphorylation. Two mol of acetate are generated intermediary and the reducing equivalents of glycolysis and pyruvate decarboxylation serve for arsenate reduction or are released as H2) [Freikowski 2010]; metabolism (anaerobic growth on acetate and lactate is shown by arsenate reductase ArrA coupled to respiratory electron chain energy conservation. In the presence of arsenate, both substrates are totally oxidized to CO2 and H2 with part of the H2 serving for respiratory arsenate reduction to deliver energy for growth) [Freikowski 2010]
Substrates and products in Leishmania major: sodium stibo(V)gluconate + reduced acceptor -> sodium stibo(III)gluconate + acceptor (product: i.e. pentostam, reduction of antimony(V) to antimony(III)) [Bisacchi 2006]
Subunits in Leishmania major: x * 14500, calculated [Bisacchi 2006]
Molecular weight in Leishmania major: 14500 Da (x * 14500, calculated) [Bisacchi 2006]
Crystal structure in Leishmania major: recombinant protein, space group P321 [Bisacchi 2006]

Enzyme: EC 1.20.99.1: arsenate reductase (donor).
Class: Oxidoreductases > Acting on phosphorus or arsenic in donors > With unknown physiological acceptors
Synonyms: ACR2.1, ACR2.2, AR, Arr, ArrA, ArsC, arsenate reductase, arsenite oxidase, As(V) reductase, Cdc25B, Cdc25C, EC 1.97.1.6, gene arsC proteins, More, proteins (specific proteins and subclasses), genearsC, reductase, arsenate, respiratory arsenate reductase
MetaCyc pathways: arsenate reduction (respiratory); arsonoacetate degradation
Protein in Homo sapiens: studied in [Radabaugh 2000, Bhattacharjee 2010]
Names used in Homo sapiens: Cdc25B (isoform of human Cdc25 phosphatase is homologous to eukaryotic arsenate reductase and possesses arsenate reductase activity) [Bhattacharjee 2010]; Cdc25C (isoform of human Cdc25 phosphatase is homologous to eukaryotic arsenate reductase and possesses arsenate reductase activity) [Bhattacharjee 2010]
Protein in Oryza sativa: ACR2.2 (Q10SX6), ACR2.1 (Q336V5) [Duan 2007]
Names used in Oryza sativa: ACR2.1 [Duan 2007]; ACR2.2 [Duan 2007]
Protein in Alcaligenes faecalis: NCIB 8687 [Ellis 2001]; studied in [Hoke 2004, Conrads 2002]
Names used in Alcaligenes faecalis: arsenite oxidase [Ellis 2001, Hoke 2004, Conrads 2002]; enzyme is a member of the DMSO-reductase class of molybdenum enzymes [Conrads 2002]
Protein in Escherichia coli: gene arsC, encoded on plasmid R773 [DeMel 2004]; gene arsC, encoded on plasmid R773; bearing plasmid R773 conferring resistance to arsenite, arsenate, antimonite, and tellurite [Martin 2001]; studied in [Kumari 2016, Chaturvedi 2014]
Names used in Escherichia coli: ArsC [DeMel 2004, Martin 2001, Kumari 2016, Chaturvedi 2014]; arsenate reductase [DeMel 2004, Martin 2001]
Protein in Bacillus subtilis: chromosomal gene arsC [Guan 2001]; gene arsC [Bennett 2001]; studied in [Guo 2005, Li 2007, Wu 2014]
Names used in Bacillus subtilis: AR [Guan 2001]; arsenate reductase [Guan 2001, Bennett 2001]; ArsC [Wu 2014]
Protein in Pseudomonas sp.: studied in [Srivastava 2010]
Names used in Pseudomonas sp.: arsenate reductase [Srivastava 2010]; As(V) reductase [Srivastava 2010]
Protein in Hydrogenophaga sp. NT14: studied in [vanden Hoven 2004]
Names used in Hydrogenophaga sp. NT14: arsenite oxidase [vanden Hoven 2004]
Protein in Arabidopsis thaliana: studied in [Sanchez-Bermejo 2014, Salt 2017, Chao 2014]
Names used in Arabidopsis thaliana: As(V) reductase [Sanchez-Bermejo 2014]; ATQ1 [Sanchez-Bermejo 2014, Salt 2017]; Acr2 [Salt 2017]; HAC1 [Salt 2017, Chao 2014]
Protein in Chrysiogenes arsenatis: studied in [Krafft 1998]
Protein in Hydrogenophaga sp. NT-26: studied in [vanden Hoven 2004]
Names used in Hydrogenophaga sp. NT-26: arsenite oxidase [vanden Hoven 2004]
Protein in Pteris vittata: studied in [Nagarajan 2010]
Names used in Pteris vittata: arsenate reductase [Nagarajan 2010]
Protein in Pseudomonas putida: studied in [Freikowski 2010]
Names used in Pseudomonas putida: ArrA [Freikowski 2010]; ArsC [Freikowski 2010]; arsenate reductase [Freikowski 2010]
Protein in Leishmania major: studied in [Bisacchi 2006]

References:
[Ellis 2001] Ellis, P.J.; Conrads, T.; Hille, R.; Kuhn, P. Crystal structure of the 100 kDa arsenite oxidase from Alcaligenes faecalis in two crystal forms at 1.64 A and 2.03 A (2001), Structure, 9, 125-132.
[Krafft 1998] Krafft, T.; Macy, J.M. Purification and characterization of the respiratory arsenate reductase of Chrysiogenes arsenatis (1998), Eur. J. Biochem., 255, 647-653.
[Radabaugh 2000] Radabaugh, T.R.; Aposhian, H.V. Enzymatic reduction of arsenic compounds in mammalian systems Reduction of arsenate to arsenite by human liver arsenate reductase (2000), Chem. Res. Toxicol., 200; 13, 26-30.
[Guan 2001] Guan, Z.; Hederstedt, L.; Li, J.P.; Su, X.D. Preparation and crystallization of a Bacillus subtilis arsenate reductase (2001), Acta Crystallogr. Sect. D, D57, 1718-1721.
[Hoke 2004] Hoke, K.R.; Cobb, N.; Armstrong, F.A.; Hille, R. Electrochemical studies of arsenite oxidase: an unusual example of a highly cooperative two-electron molybdenum center (2004), Biochemistry, 43, 1667-1674.
[vanden Hoven 2004] vanden Hoven, R.N.; Santini, J.M. Arsenite oxidation by the heterotroph Hydrogenophaga sp. str. NT-14: the arsenite oxidase and its physiological electron acceptor (2004), Biochim. Biophys. Acta, 1656, 148-155.
[Conrads 2002] Conrads, T.; Hemann, C.; George, G.N.; Pickering, I.J.; Prince, R.C.; Hille, R. The active site of arsenite oxidase from Alcaligenes faecalis (2002), J. Am. Chem. Soc., 124, 11276-11277.
[Bennett 2001] Bennett, M.S.; Guan, Z.; Laurberg, M.; Su, X.D. Bacillus subtilis arsenate reductase is structurally and functionally similar to low molecular weight protein tyrosine phosphatases (2001), Proc. Natl. Acad. Sci. USA, 98, 13577-13582.
[DeMel 2004] DeMel, S.; Shi, J.; Martin, P.; Rosen, B.P.; Edwards, B.F. Arginine 60 in the ArsC arsenate reductase of E. coli plasmid R773 determines the chemical nature of the bound As(III) product (2004), Protein Sci., 13, 2330-2340.
[Martin 2001] Martin, P.; DeMel, S.; Shi, J.; Gladysheva, T.; Gatti, D.L.; Rosen, B.P.; Edwards, B.F.P. Insights into the structure, solvation, and mechanism of ArsC arsenate reductase, a novel arsenic detoxification enzyme (2001), Structure, 9, 1071-1081.
[Bisacchi 2006] Bisacchi, D.; Zhou, Y.; Rosen, B.P.; Mukhopadhyay, R.; Bordo, D. Crystallization and preliminary crystallographic characterization of LmACR2, an arsenate/antimonate reductase from Leishmania major (2006), Acta Crystallogr. Sect. F, F62, 976-979.
[Guo 2005] Guo, X.; Li, Y.; Peng, K.; Hu, Y.; Li, C.; Xia, B.; Jin, C. Solution structures and backbone dynamics of arsenate reductase from Bacillus subtilis: reversible conformational switch associated with arsenate reduction (2005), J. Biol. Chem., 280, 39601-39608.
[Li 2007] Li, Y.; Hu, Y.; Zhang, X.; Xu, H.; Lescop, E.; Xia, B.; Jin, C. Conformational fluctuations coupled to the thiol-disulfide transfer between thioredoxin and arsenate reductase in Bacillus subtilis (2007), J. Biol. Chem., 282, 11078-11083.
[Duan 2007] Duan, G.L.; Zhou, Y.; Tong, Y.P.; Mukhopadhyay, R.; Rosen, B.P.; Zhu, Y.G. A CDC25 homologue from rice functions as an arsenate reductase (2007), New Phytol., 174, 311-321.
[Srivastava 2010] Srivastava, D.; Madamwar, D.; Subramanian, R. Pentavalent arsenate reductase activity in cytosolic fractions of Pseudomonas sp., isolated from arsenic-contaminated sites of Tezpur, Assam (2010), Appl. Biochem. Biotechnol., 162, 766-779.
[Freikowski 2010] Freikowski, D.; Winter, J.; Gallert, C. Hydrogen formation by an arsenate-reducing Pseudomonas putida, isolated from arsenic-contaminated groundwater in West Bengal, India (2010), Appl. Microbiol. Biotechnol., 88, 1363-1371.
[Bhattacharjee 2010] Bhattacharjee, H.; Sheng, J.; Ajees, A.; Mukhopadhyay, R.; Rosen, B. Adventitious arsenate reductase activity of the catalytic domain of the human Cdc25B and Cdc25C phosphatases (2010), Biochemistry, 49, 802-809.
[Nagarajan 2010] Nagarajan, V.; Ebbs, S. Arsenate reductase activity in roots from the arsenic hyperaccumulator Pteris vittata utilizes both glutathione and dithiothreitol as reductants (2010), Plant Biosyst., 144, 857-859.
[Kumari 2016] Kumari, N.; Jagadevan, S. Genetic identification of arsenate reductase and arsenite oxidase in redox transformations carried out by arsenic metabolising prokaryotes - A comprehensive review (2016), Chemosphere, 163, 400-412 .
[Chaturvedi 2014] Chaturvedi, N.; Pandey, P.N. Phylogenetic analysis of gammaproteobacterial arsenate reductase proteins specific to Enterobacteriaceae family, signifying arsenic toxicity (2014), Interdiscip. Sci., 6, 57-62 .
[Sanchez-Bermejo 2014] Sanchez-Bermejo, E.; Castrillo, G.; del Llano, B.; Navarro, C.; Zarco-Fernandez, S.; Martinez-Herrera, D.J.; Leo-del Puerto, Y.; Munoz, R.; Camara, C.; Paz-Ares, J.; Alonso-Blanco, C.; Leyva, A. Natural variation in arsenate tolerance identifies an arsenate reductase in Arabidopsis thaliana (2014), Nat. Commun., 5, 4617 .
[Salt 2017] Salt, D. Would the real arsenate reductase please stand up? (2017), New Phytol., 215, 926-928 .
[Chao 2014] Chao, D.Y.; Chen, Y.; Chen, J.; Shi, S.; Chen, Z.; Wang, C.; Danku, J.M.; Zhao, F.J.; Salt, D.E. Genome-wide association mapping identifies a new arsenate reductase enzyme critical for limiting arsenic accumulation in plants (2014), PLoS Biol., 12, e1002009 .
[Wu 2014] Wu, D.; Tao, X.; Wu, G.; Li, X.; Liu, P. Prokaryotic arsenate reductase enhances arsenate resistance in mammalian cells (2014), Recent Pat. Food Nutr. Agric., 6, 73-81 .